RHEA:67908: linear primary-alkylsulfatase

Enzyme classification: EC 3.1.6.21, linear primary-alkylsulfatase
Equation: a primary linear alkyl sulfate ester + H2O = a primary alcohol + sulfate + H(+)
Left side:
- a primary linear alkyl sulfate ester [primary linear alkyl sulfate ester(1−)]: CHEBI:157685; formula CH2O4SR, charge -1; SMILES *COS(=O)(=O)[O-]
- H2O [water]: CHEBI:15377; formula H2O, charge 0; SMILES O
Right side:
- a primary alcohol [primary alcohol]: CHEBI:15734; formula CH3OR, charge 0; SMILES *CO
- sulfate: CHEBI:16189; formula O4S, charge -2; SMILES O=S(=O)([O-])[O-]
- H(+) [hydron]: CHEBI:15378; formula H, charge 1; SMILES [H+]
Reaction SMILES (left to right): *COS(=O)(=O)[O-].[H]O[H]>>*C([H])([H])O.O=S(=O)([O-])[O-].[H+]
Status: approved, chemically balanced.
Gene Ontology function: GO:0018741 linear primary-alkylsulfatase activity
Cross-references: MetaCyc RXN-20157; KEGG R12797

Enzymes curated in Swiss-Prot (4 proteins, 4 organisms):
- Escherichia coli (strain K12): yjcS, Linear primary-alkylsulfatase (P32717; experimental; PMID:25066955)
- Pseudomonas aeruginosa (strain ATCC 15692 / DSM 22644 / CIP 104116 / JCM 14847 / LMG 12228 / 1C / PRS 101 / PAO1): sdsA1, Linear primary-alkylsulfatase (Q9I5I9; physiological direction left-to-right; experimental; PMID:16684886, PMID:23061549)
- Pseudomonas sp: sdsAP, Linear primary-alkylsulfatase (F2WP51; experimental; PMID:21318560, PMID:28442601)
- Pseudomonas sp. (strain ATCC 19151): sdsA, Linear primary-alkylsulfatase (Q52556; by similarity)

Literature: PMID:28442601, PMID:16684886, PMID:21318560, PMID:25066955
